Pathway figure: Relationship between cell cycle and common up-regulated genes identified between cancers
Paper: Key genes and regulatory networks involved in the initiation, progression and invasion of colorectal cancer. Matin Asghari, et al. Future Sci OA. 2018 Mar;4(3):FSO278. PMC5859335, F6
Automatic matches of the figure's words to Homo sapiens gene names (unchecked): SMC3, RBL1, STAG1, TGFB1, E2F4, CREBBP, RAD21, PRKDC, TFDP1, ATM, GSK3B, MDM2, TTK, SMAD2, SKP1, ESPL1, SMAD4, SKP2, MYC, RB1, TP53, PTTG2, ZBTB17, MAD2L2, ANAPC10, CDKN1A, CDKN2B, CDKN2A, SFN, CHEK1, BUB1, BUB3, YWHAQ, PCNA, CDC25A, CDC25B, CCNE1, CCNH, CCND1, CCNA2, CDK4, PLK1, CDK2, WEE2, ABL1, PKMYT1, CDC45, FZR1, HDAC1, ORC6, MCM2, CDC14B, E2F1, CDC7, DBF4, ORC2, MCM3, ORC1, ORC3, ORC4, MCM4, MCM5, MCM6, BUB1B, CDKN2D, CDKN2C, CDK7, CDK1

Caption: Activation, inhibition and undirected interactions are shown with solid green lines, solid red lines and dotted black lines, respectively. The cell cycle pathway was extracted from KEGG database.DEG: Differentially expressed gene; SI-SIV: Stage 1 to Stage 4; CRC: Colorectal cancer; KEGG: Kyoto Encyclopedia of gene and genome.
